Text mining of the figure suggests these Homo sapiens genes: SRC, RAF1, CTNNB1, GSK3B
Text mining of the figure suggests these Mus musculus genes: Src, ras, Raf1, Mtor, Ctnnb1, Gsk3b

Caption: Important cellular mechanisms involved in cancer and mechanisms of action of phytochemical drugs. Growth factors, such as vascular endothelial growth factor and fibroblast growth factor, bind with their respective receptors, resulting in their phosphorylation, followed by the activation of downstream signaling pathways, such as the PI3K/Akt, PLCγ, and STAT pathways. Akt activates IKK, which is responsible for the activation of the NF-κB signaling and mTOR pathway; IKK exerts its effect on cells by regulating the hypoxia-induced factor. ROS activates the Akt and AMP-activated protein kinase (AMPK) pathways by inducing endoplasmic reticulum stress. AMPK activates the tumor suppressor transcription factor (FOX O) and inhibits the action of mTOR. Wnt proteins suppress glycogen synthase kinase-3β (GSK-3β) by binding to frizzled receptors, disrupting the β-catenin complex (destructive complex). β-catenin accumulates in the cytoplasm, translocates to the nucleus, and induces cell proliferation, which promotes cancer by activating Wnt-regulated genes. Different phytochemicals act on different targets to exhibit anticancer activity.
Paper: Role of Plant-Derived Active Constituents in Cancer Treatment and Their Mechanisms of Action. Abdul Waheed Khan, et al. Cells. 2022 Apr;11(8):1326. PMC9031068, F2
Pathway figure: Plant-Derived Active Constituents in Cancer Treatment and Their Mechanisms of Action
